A lipid-related gene of Arabidopsis thaliana (LIPID MAPS Proteome Database).

EC Number: 3.1.1.-
Similarity: Belongs to the 'GDSL' lipolytic enzyme family. {ECO:0000305}.
Subcellular Location: Secreted {ECO:0000305}.
BioCyc pathways: sinapate ester biosynthesis
GO function: hydrolase activity, acting on ester bonds (IEA)
GO process: lipid catabolic process (IEA)
GO component: cell wall (IDA); extracellular region (IEA)
Domains: Lipase, GDSL

Name of this entry: AT1G28600, GDSL esterase/lipase (Arabidopsis thaliana).